Organism: Mus musculus
Source: PhosphoSitePlus regulatory sites

Modified sites with a known effect (4):
- T361 phosphorylation: LRERGKAtPTPTSQF | function: protein stabilization | PMID 22430215
- T363 phosphorylation: ERGKATPtPTSQFVF | function: protein stabilization | PMID 22430215
- S390 phosphorylation: SNLPYLHsPITTSPS | function: protein stabilization | PMID 22430215
- S395 phosphorylation: LHSPITTsPSC____ | function: protein stabilization | PMID 22430215

Protein: Dusp4 (dual specificity phosphatase 4)
Protein type: EC 3.1.3.16; EC 3.1.3.48; PHOSPHATASE; Protein phosphatase, dual-specificity
UniProt: Q8BFV3
